Emerin complex 32

Organism: Homo sapiens

Subunits:
Actin, cytoplasmic 1 (ACTB, UniProt P60709). Actins are highly conserved proteins that are involved in various types of cell motility and are ubiquitously expressed in all eukaryotic cells.
Barrier-to-autointegration factor-like protein (BANF2, UniProt Q9H503). May play a role in BANF1 regulation and influence tissue-specific roles of BANF1.
Chromodomain-helicase-DNA-binding protein 4 (CHD4, UniProt Q14839), EC 3.6.4.12. Component of the histone deacetylase NuRD complex which participates in the remodeling of chromatin by deacetylating histones.
Protein dpy-30 homolog (DPY30, UniProt Q9C005). As part of the MLL1/MLL complex, involved in the methylation of histone H3 at 'Lys-4', particularly trimethylation. Histone H3 'Lys-4' methylation represents a specific tag for epigenetic transcriptional activation. May play some role in histone H3 acetylation. In a teratocarcinoma cell, plays a crucial role in retinoic acid-induced differentiation along the neural lineage, regulating gene induction and H3 'Lys-4' methylation at key developmental loci. May also play an indirect or direct role in endosomal transport.
Emerin (EMD, UniProt P50402). Stabilizes and promotes the formation of a nuclear actin cortical network. Stimulates actin polymerization in vitro by binding and stabilizing the pointed end of growing filaments. Inhibits beta-catenin activity by preventing its accumulation in the nucleus. Acts by influencing the nuclear accumulation of beta-catenin through a CRM1-dependent export pathway. Links centrosomes to the nuclear envelope via a microtubule association. EMD and BAF are cooperative cofactors of HIV-1 infection. Association of EMD with the viral DNA requires the presence of BAF and viral integrase. The association of viral DNA with chromatin requires the presence of BAF and EMD. Required for proper localization of non-farnesylated prelamin-A/C.
Histone deacetylase 1 (HDAC1, UniProt Q13547), EC 3.5.1.98. Responsible for the deacetylation of lysine residues on the N-terminal part of the core histones (H2A, H2B, H3 and H4). Histone deacetylation gives a tag for epigenetic repression and plays an important role in transcriptional regulation, cell cycle progression and developmental events. Histone deacetylases act via the formation of large multiprotein complexes. Deacetylates SP proteins, SP1 and SP3, and regulates their function. Component of the BRG1-RB1-HDAC1 complex, which negatively regulates the CREST-mediated transcription in resting neurons. Upon calcium stimulation, HDAC1 is released from the complex and CREBBP is recruited, which facilitates transcriptional activation. Deacetylates TSHZ3 and regulates its transcriptional repressor activity. Deacetylates 'Lys-310' in RELA and thereby inhibits the transcriptional activity of NF-kappa-B. Deacetylates NR1D2 and abrogates the effect of KAT5-mediated relieving of NR1D2 transcription repression activity. Component of a RCOR/GFI/KDM1A/HDAC complex that suppresses, via histone deacetylase (HDAC) recruitment, a number of genes implicated in multilineage blood cell development. Involved in CIART-mediated transcriptional repression of the circadian transcriptional activator: CLOCK-ARNTL/BMAL1 heterodimer. Required for the transcriptional repression of circadian target genes, such as PER1, mediated by the large PER complex or CRY1 through histone deacetylation.
Histone deacetylase 3 (HDAC3, UniProt O15379), EC 3.5.1.98. Responsible for the deacetylation of lysine residues on the N-terminal part of the core histones (H2A, H2B, H3 and H4). Histone deacetylation gives a tag for epigenetic repression and plays an important role in transcriptional regulation, cell cycle progression and developmental events. Histone deacetylases act via the formation of large multiprotein complexes. Probably participates in the regulation of transcription through its binding to the zinc-finger transcription factor YY1; increases YY1 repression activity. Required to repress transcription of the POU1F1 transcription factor
Histone H3.1 (HIST1H3A, UniProt P68431). Core component of nucleosome. Nucleosomes wrap and compact DNA into chromatin, limiting DNA accessibility to the cellular machineries which require DNA as a template. Histones thereby play a central role in transcription regulation, DNA repair, DNA replication and chromosomal stability. DNA accessibility is regulated via a complex set of post-translational modifications of histones, also called histone code, and nucleosome remodeling.
Lamin-B1 (LMNB1, UniProt P20700). Lamins are components of the nuclear lamina, a fibrous layer on the nucleoplasmic side of the inner nuclear membrane, which is thought to provide a framework for the nuclear envelope and may also interact with chromatin.
Mediator of RNA polymerase II transcription subunit 4 (MED4, UniProt Q9NPJ6). Component of the Mediator complex, a coactivator involved in the regulated transcription of nearly all RNA polymerase II-dependent genes. Mediator functions as a bridge to convey information from gene-specific regulatory proteins to the basal RNA polymerase II transcription machinery. Mediator is recruited to promoters by direct interactions with regulatory proteins and serves as a scaffold for the assembly of a functional preinitiation complex with RNA polymerase II and the general transcription factors.
N-myc-interactor (NMI, UniProt Q13287). May be involved in augmenting coactivator protein recruitment to a group of sequence-specific transcription factors. Augments cytokine-mediated STAT transcription. Enhances CBP/p300 coactivator protein recruitment to STAT1 and STAT5.
Retinoblastoma-like protein 1 (RBL1, UniProt P28749). Key regulator of entry into cell division. Directly involved in heterochromatin formation by maintaining overall chromatin structure and, in particular, that of constitutive heterochromatin by stabilizing histone methylation. Recruits and targets histone methyltransferases SUV420H1 and SUV420H2, leading to epigenetic transcriptional repression. Controls histone H4 'Lys-20' trimethylation. Probably acts as a transcription repressor by recruiting chromatin-modifying enzymes to promoters. Potent inhibitor of E2F-mediated trans-activation. Forms a complex with adenovirus E1A and with SV40 large T antigen. May bind and modulate functionally certain cellular proteins with which T and E1A compete for pocket binding. May act as a tumor suppressor.
Retinoblastoma-like protein 2 (RBL2, UniProt Q08999). Key regulator of entry into cell division. Directly involved in heterochromatin formation by maintaining overall chromatin structure and, in particular, that of constitutive heterochromatin by stabilizing histone methylation. Recruits and targets histone methyltransferases SUV420H1 and SUV420H2, leading to epigenetic transcriptional repression. Controls histone H4 'Lys-20' trimethylation. Probably acts as a transcription repressor by recruiting chromatin-modifying enzymes to promoters. Potent inhibitor of E2F-mediated trans-activation, associates preferentially with E2F5. Binds to cyclins A and E. Binds to and may be involved in the transforming capacity of the adenovirus E1A protein. May act as a tumor suppressor.
REST corepressor 1 (RCOR1, UniProt Q9UKL0). Essential component of the BHC complex, a corepressor complex that represses transcription of neuron-specific genes in non-neuronal cells. The BHC complex is recruited at RE1/NRSE sites by REST and acts by deacetylating and demethylating specific sites on histones, thereby acting as a chromatin modifier. In the BHC complex, it serves as a molecular beacon for the recruitment of molecular machinery, including MeCP2 and SUV39H1, that imposes silencing across a chromosomal interval. Plays a central role in demethylation of Lys-4 of histone H3 by promoting demethylase activity of KDM1A on core histones and nucleosomal substrates. It also protects KDM1A from the proteasome. Component of a RCOR/GFI/KDM1A/HDAC complex that suppresses, via histone deacetylase (HDAC) recruitment, a number of genes implicated in multilineage blood cell development and controls hematopoietic differentiation.
Histone deacetylase complex subunit SAP18 (SAP18, UniProt O00422). Component of the SIN3-repressing complex. Enhances the ability of SIN3-HDAC1-mediated transcriptional repression. When tethered to the promoter, it can direct the formation of a repressive complex to core histone proteins. Auxiliary component of the splicing-dependent multiprotein exon junction complex (EJC) deposited at splice junction on mRNAs. The EJC is a dynamic structure consisting of core proteins and several peripheral nuclear and cytoplasmic associated factors that join the complex only transiently either during EJC assembly or during subsequent mRNA metabolism. Component of the ASAP and PSAP complexes which bind RNA in a sequence-independent manner and are proposed to be recruited to the EJC prior to or during the splicing process and to regulate specific excision of introns in specific transcription subsets. The ASAP complex can inhibit mRNA processing during in vitro splicing reactions. The ASAP complex promotes apoptosis and is disassembled after induction of apoptosis. Involved in the splicing modulation of BCL2L1/Bcl-X (and probably other apoptotic genes); specifically inhibits the formation of proapoptotic isoforms such as Bcl-X(S); the activity is different from the established EJC assembly and function.
SWI/SNF-related matrix-associated actin-dependent regulator of chromatin subfamily B member 1 (SMARCB1, UniProt Q12824). Core component of the BAF (hSWI/SNF) complex. This ATP-dependent chromatin-remodeling complex plays important roles in cell proliferation and differentiation, in cellular antiviral activities and inhibition of tumor formation. The BAF complex is able to create a stable, altered form of chromatin that constrains fewer negative supercoils than normal. This change in supercoiling would be due to the conversion of up to one-half of the nucleosomes on polynucleosomal arrays into asymmetric structures, termed altosomes, each composed of 2 histones octamers. Stimulates in vitro the remodeling activity of SMARCA4/BRG1/BAF190A. Involved in activation of CSF1 promoter. Belongs to the neural progenitors-specific chromatin remodeling complex (npBAF complex) and the neuron-specific chromatin remodeling complex (nBAF complex). During neural development a switch from a stem/progenitor to a post-mitotic chromatin remodeling mechanism occurs as neurons exit the cell cycle and become committed to their adult state. The transition from proliferating neural stem/progenitor cells to post-mitotic neurons requires a switch in subunit composition of the npBAF and nBAF complexes. As neural progenitors exit mitosis and differentiate into neurons, npBAF complexes which contain ACTL6A/BAF53A and PHF10/BAF45A, are exchanged for homologous alternative ACTL6B/BAF53B and DPF1/BAF45B or DPF3/BAF45C subunits in neuron-specific complexes (nBAF). The npBAF complex is essential for the self-renewal/proliferative capacity of the multipotent neural stem cells. The nBAF complex along with CREST plays a role regulating the activity of genes essential for dendrite growth (By similarity). Plays a key role in cell-cycle control and causes cell cycle arrest in G0/G1.
SWI/SNF complex subunit SMARCC1 (SMARCC1, UniProt Q92922). Involved in transcriptional activation and repression of select genes by chromatin remodeling (alteration of DNA-nucleosome topology). May stimulate the ATPase activity of the catalytic subunit of the complex. Belongs to the neural progenitors-specific chromatin remodeling complex (npBAF complex) and the neuron-specific chromatin remodeling complex (nBAF complex). During neural development a switch from a stem/progenitor to a post-mitotic chromatin remodeling mechanism occurs as neurons exit the cell cycle and become committed to their adult state. The transition from proliferating neural stem/progenitor cells to post-mitotic neurons requires a switch in subunit composition of the npBAF and nBAF complexes. As neural progenitors exit mitosis and differentiate into neurons, npBAF complexes which contain ACTL6A/BAF53A and PHF10/BAF45A, are exchanged for homologous alternative ACTL6B/BAF53B and DPF1/BAF45B or DPF3/BAF45C subunits in neuron-specific complexes (nBAF). The npBAF complex is essential for the self-renewal/proliferative capacity of the multipotent neural stem cells. The nBAF complex along with CREST plays a role regulating the activity of genes essential for dendrite growth (By similarity).
SWI/SNF complex subunit SMARCC2 (SMARCC2, UniProt Q8TAQ2). Involved in transcriptional activation and repression of select genes by chromatin remodeling (alteration of DNA-nucleosome topology). Can stimulate the ATPase activity of the catalytic subunit of these complexes. May be required for CoREST dependent repression of neuronal specific gene promoters in non-neuronal cells. Belongs to the neural progenitors-specific chromatin remodeling complex (npBAF complex) and the neuron-specific chromatin remodeling complex (nBAF complex). During neural development a switch from a stem/progenitor to a post-mitotic chromatin remodeling mechanism occurs as neurons exit the cell cycle and become committed to their adult state. The transition from proliferating neural stem/progenitor cells to post-mitotic neurons requires a switch in subunit composition of the npBAF and nBAF complexes. As neural progenitors exit mitosis and differentiate into neurons, npBAF complexes which contain ACTL6A/BAF53A and PHF10/BAF45A, are exchanged for homologous alternative ACTL6B/BAF53B and DPF1/BAF45B or DPF3/BAF45C subunits in neuron-specific complexes (nBAF). The npBAF complex is essential for the self-renewal/proliferative capacity of the multipotent neural stem cells. The nBAF complex along with CREST plays a role regulating the activity of genes essential for dendrite growth (By similarity).
Spectrin alpha chain, non-erythrocytic 1 (SPTAN1, UniProt Q13813). Fodrin, which seems to be involved in secretion, interacts with calmodulin in a calcium-dependent manner and is thus candidate for the calcium-dependent movement of the cytoskeleton at the membrane.
F-box-like/WD repeat-containing protein TBL1XR1 (TBL1XR1, UniProt Q9BZK7). F-box-like protein involved in the recruitment of the ubiquitin/19S proteasome complex to nuclear receptor-regulated transcription units. Plays an essential role in transcription activation mediated by nuclear receptors. Probably acts as integral component of the N-Cor corepressor complex that mediates the recruitment of the 19S proteasome complex, leading to the subsequent proteasomal degradation of N-Cor complex, thereby allowing cofactor exchange, and transcription activation.
F-box-like/WD repeat-containing protein TBL1Y (TBL1Y, UniProt Q9BQ87). F-box-like protein involved in the recruitment of the ubiquitin/19S proteasome complex to nuclear receptor-regulated transcription units. Plays an essential role in transcription activation mediated by nuclear receptors. Probably acts as integral component of corepressor complexes that mediates the recruitment of the 19S proteasome complex, leading to the subsequent proteasomal degradation of transcription repressor complexes, thereby allowing cofactor exchange (By similarity).
Transcription intermediary factor 1-beta (TRIM28, UniProt Q13263), EC 6.3.2.-. Nuclear corepressor for KRAB domain-containing zinc finger proteins (KRAB-ZFPs). Mediates gene silencing by recruiting CHD3, a subunit of the nucleosome remodeling and deacetylation (NuRD) complex, and SETDB1 (which specifically methylates histone H3 at 'Lys-9' (H3K9me)) to the promoter regions of KRAB target genes. Enhances transcriptional repression by coordinating the increase in H3K9me, the decrease in histone H3 'Lys-9 and 'Lys-14' acetylation (H3K9ac and H3K14ac, respectively) and the disposition of HP1 proteins to silence gene expression. Recruitment of SETDB1 induces heterochromatinization. May play a role as a coactivator for CEBPB and NR3C1 in the transcriptional activation of ORM1. Also corepressor for ERBB4. Inhibits E2F1 activity by stimulating E2F1-HDAC1 complex formation and inhibiting E2F1 acetylation. May serve as a partial backup to prevent E2F1-mediated apoptosis in the absence of RB1. Important regulator of CDKN1A/p21(CIP1). Has E3 SUMO-protein ligase activity toward itself via its PHD-type zinc finger. Also specifically sumoylates IRF7, thereby inhibiting its transactivation activity. Ubiquitinates p53/TP53 leading to its proteosomal degradation; the function is enhanced by MAGEC2 and MAGEA2, and possibly MAGEA3 and MAGEA6. Mediates the nuclear localization of KOX1, ZNF268 and ZNF300 transcription factors. In association with isoform 2 of ZFP90, is required for the transcriptional repressor activity of FOXP3 and the suppressive function of regulatory T-cells (Treg) (PubMed:23543754).